Possible Homo sapiens genes, matched automatically to the figure's text: ATM, RAD52, BRCA2, RAD50, MRE11, XRCC2, RAD51, XRCC3
Possible Mus musculus genes, matched automatically to the figure's text: Ym, Atm, Rad52, Brca2, Rad50, Xrcc2, Rad51, Xrcc3

Caption: The graphic represents the details of the HR pathway and the factors that involved in interfering this path
Paper: DNA repair pathways as a novel therapeutic strategy in esophageal cancer: A review study. Mohammad Reza Kheyrandish, et al. Cancer Rep (Hoboken). 2022 Nov;5(11):e1716. PMC9675361, F1
Pathway figure: DNA repair pathways as a novel therapeutic strategy in esophageal cancer: A review study
